SLC25A6: pathway-derived functional interactions
Reactome functional interaction network. Organism: Homo sapiens.

SLC25A6 is functionally linked, without direction, to [same complex, shared input] LONP1, TIMM10, TIMM10B, TIMM22, TIMM9.